Tuberous sclerosis complex suppression in cerebellar development and medulloblastoma: separate regulation of mTOR activity and p27Kip1 localization
Tuberous sclerosis complex suppression in cerebellar development and medulloblastoma: separate regulation of mTOR activity and p27Kip1 localization. Bobby Bhatia, et al. Cancer Res. ;69(18):7224-7234. PMC2745891, Figure 6

A. Under normal conditions in the developing brain, CGNPs are exposed to Shh and IGF. Normal levels of Shh signaling promote CGNP proliferation and cerebellar development, with appropriate levels of mTOR activity and p27 localization.B. When the TSC is inactivated, p27Kip1 moves to the cytoplasm where it can be phosphorylated. mTOR is released from inhibition, increasing mRNA translation. MTOR may also act through S6 kinase to further inhibit GSK-3α/β.C. In medulloblastomas, loss of Ptc function or aberrant activation of Smo drives oncogenic Shh activity which cooperates with enhanced signaling by growth factors such as PDGF or IGF, leading TSC inactivation. p27Kip1 moves to the cytoplasm where it may be inactivated or gain new oncogenic functions. mTOR activity is increased, contributing to the transformed phenotype. TSC inactivation by mutation/deletion also leads to mTOR activation, p27Kip1 misregulation and enhanced activity of Shh pathway effectors.

Text mining of the figure suggests these Homo sapiens genes: SHH, SMO, GSK3B, TSC1, TSC2, MTOR
